Organism: Homo sapiens

Regulation collected from pathway and interaction resources:
1. BMP2 (Bone morphogenetic protein 2) activates [this gene product] [BioGRID, CellCall, CellTalkDB, Cui2007, DIP, DLRP, EMBRACE, Fantom5, Guide2Pharma, HINT, HPMR, HPRD, InnateDB, Lit-BM-17, Ramilowski2015, SIGNOR, STRING, UniProt, Wang, connectomeDB2020, iTALK; PMID 10880440, 11263668, 24337809, 10880444, 25938661, 10712517, 17295905, 18342887, 11, 7791754, 16446785, 23180781, 23331499]
2. BMP4 (Bone morphogenetic protein 4) activates [this gene product] [BioGRID, CellCall, CellTalkDB, Cui2007, DIP, DLRP, EMBRACE, Fantom5, Guide2Pharma, HINT, HPMR, HPRD, Ramilowski2015, SIGNOR, STRING, SignaLink3, UniProt, Wang, connectomeDB2020, iTALK; PMID 7644468, 7673243, 8702914, 12045205, 28126904, 8006002, 16446785, 21071413, 23331499]
3. GDF5 (Growth/differentiation factor 5) activates [this gene product] [CellCall, CellTalkDB, EMBRACE, Fantom5, HINT, HPMR, HPRD, InnateDB, Lit-BM-17, Ramilowski2015, STRING, Wang, connectomeDB2020, iTALK; PMID 87029149525338, 8702914, 18342887, 19229295, 9525338, 953, 16446785, 23180781, 23331499]
4. GDF6 (Growth/differentiation factor 6) activates [this gene product] [CellCall, CellTalkDB, EMBRACE, Fantom5, HPMR, HPRD, Ramilowski2015, SIGNOR, SignaLink3, Wang, connectomeDB2020, iTALK; PMID 160490149525338, 16049014, 9525338, 95, 16446785, 18988627, 23331499]
5. BMP6 (Bone morphogenetic protein 6) activates [this gene product] [CellCall, CellTalkDB, DLRP, EMBRACE, Fantom5, Guide2Pharma, HPRD, Ramilowski2015, STRING, SignaLink3, UniProt, Wang, connectomeDB2020, iTALK; PMID 11401330, 10504300, 16446785, 21071413, 23331499]
6. BMP7 (Bone morphogenetic protein 7) activates [this gene product] [CellCall, CellTalkDB, DIP, DLRP, EMBRACE, Fantom5, Guide2Pharma, HINT, HPRD, InnateDB, Ramilowski2015, SIGNOR, STRING, SignaLink3, UniProt, Wang, connectomeDB2020, iTALK; PMID 7791754, 7644468, 18342887, 16446785, 23331499]
7. BMP10 (Bone morphogenetic protein 10) activates [this gene product] [CellTalkDB, DLRP, EMBRACE, Fantom5, Guide2Pharma, HINT, HPMR, Ramilowski2015, UniProt, Wang, connectomeDB2020, iTALK; PMID 16049014, 15621726, 22718755, 35504921]
8. BMP15 (Bone morphogenetic protein 15) activates [this gene product] [CellTalkDB, DLRP, Fantom5, HPMR, Ramilowski2015, SIGNOR, STRING, SignaLink3, UniProt, Wang, connectomeDB2020, iTALK; PMID 12419820, 15621726, 16446785, 23331499]
9. GDF2 (Growth/differentiation factor 2) activates [this gene product] [CellTalkDB, Fantom5, Guide2Pharma, HINT, Ramilowski2015, STRING, Wang, connectomeDB2020, iTALK; PMID 28646109, 17311849, 22718755, 15851468]
10. GDF9 (Growth/differentiation factor 9) activates [this gene product] [CellTalkDB, EMBRACE, Fantom5, Guide2Pharma, HPMR, HPRD, Ramilowski2015, STRING, Wang, connectomeDB2020, iTALK; PMID 1213588412135880, 12135884]
11. NOG (Noggin) inhibits [this gene product] [SIGNOR; PMID 12478285, 22298955]
12. SMURF1 (E3 ubiquitin-protein ligase SMURF1) inhibits [this gene product] [SIGNOR; PMID 17317136, 22298955]
13. TGFBR1 (TGF-beta receptor type-1) acts on [this gene product] [HINT, Lit-BM-17, PhosphoPoint; PMID 7791754, 7890683]
14. BMP1 (Bone morphogenetic protein 1) acts on [this gene product] [CellTalkDB; PMID 15621726]
15. BMP3 (Bone morphogenetic protein 3) acts on [this gene product] [CellTalkDB, DLRP, iTALK; PMID 27252362]
16. BMP8A (Bone morphogenetic protein 8A) activates [this gene product] [CellCall, CellTalkDB, Guide2Pharma, UniProt, Wang, connectomeDB2020; PMID 28465413]
17. BMPR1A (Bone morphogenetic protein receptor type-1A) activates [this gene product] [Cui2007, DIP, HPRD, KEGG, MPPI, PhosphoPoint, SIGNOR, Wang; PMID 10712517]
18. BMPR1B (Bone morphogenetic protein receptor type-1B) acts on [this gene product] [HPRD, PhosphoPoint, Wang; PMID 10712517]
19. C4BPA (C4b-binding protein alpha chain) acts on [this gene product] [CellTalkDB, Cellinker, EMBRACE, Fantom5, HPRD, Ramilowski2015, connectomeDB2020, iTALK; PMID 15188402]
20. CREB1 (Cyclic AMP-responsive element-binding protein 1) activates [this gene product] [SPIKE; PMID 20864035]
21. CTDNEP1 (CTD nuclear envelope phosphatase 1) inhibits [this gene product] [SIGNOR; PMID 17141153]
22. FST (Follistatin) acts on [this gene product] [CellTalkDB, EMBRACE, Fantom5, STRING, iTALK; PMID 32196115]
23. GDF1 (Embryonic growth/differentiation factor 1) activates [this gene product] [Guide2Pharma, connectomeDB2020; PMID 28955827]
24. GDF10 (Growth/differentiation factor 10) activates [this gene product] [Cellinker, Guide2Pharma; PMID 27252362]
25. GDF11 (Growth/differentiation factor 11) acts on [this gene product] [CellTalkDB, UniProt; PMID 32196115]
26. GDF7 (Growth/differentiation factor 7) activates [this gene product] [CellCall, CellTalkDB, Fantom5, Guide2Pharma, HPMR, Ramilowski2015, Wang, connectomeDB2020, iTALK; PMID 16049014]
27. MAP3K8 (Mitogen-activated protein kinase kinase kinase 8) acts on [this gene product] [HPRD, PhosphoPoint; PMID 15188402]
28. MERTK (Tyrosine-protein kinase Mer) acts on [this gene product] [HPRD, PhosphoPoint; PMID 15188402]
29. MIR17HG (Putative microRNA 17 host gene protein) inhibits [this gene product] [SPIKE; PMID 19390056]
30. MOS (Proto-oncogene serine/threonine-protein kinase mos) acts on [this gene product] [HPRD, PhosphoPoint; PMID 15188402]
31. PPP2CA (Serine/threonine-protein phosphatase 2A catalytic subunit alpha isoform) acts on [this gene product] [DEPOD; PMID 19339557]
32. PPP2CB (Serine/threonine-protein phosphatase 2A catalytic subunit beta isoform) acts on [this gene product] [DEPOD; PMID 19339557]
33. PRKCB (Protein kinase C beta type) acts on [this gene product] [HPRD, PhosphoPoint; PMID 15188402]
34. PRMT1 (Protein arginine N-methyltransferase 1) activates [this gene product] [SignaLink3; PMID 23747011]
35. RGMA (Repulsive guidance molecule A) acts on [this gene product] [CellTalkDB, EMBRACE, Fantom5, STRING, Wang, iTALK; PMID 32196115]
36. RGMB (Repulsive guidance molecule B) acts on [this gene product] [CellTalkDB, EMBRACE, Fantom5, STRING, Wang, iTALK; PMID 32196115]
37. SMURF2 (E3 ubiquitin-protein ligase SMURF2) inhibits [this gene product] [SIGNOR; PMID 22298955]
38. TRPC1 (Short transient receptor potential channel 1) activates [this gene product] [HPRD, KEGG; PMID 15188402]
39. TWF1 (Twinfilin-1) acts on [this gene product] [HPRD, PhosphoPoint; PMID 15188402]
40. Signalling regulators without a cited paper, each activates [this gene product]: AMH [Wang]; BMP5 [CellCall, CellTalkDB, DLRP, EMBRACE, Guide2Pharma, UniProt, Wang, iTALK]; BMP8B [CellCall, CellTalkDB, DLRP, Guide2Pharma, UniProt, Wang, iTALK]; GDF3 [Guide2Pharma]; PRSS1 [KEGG]
41. Signalling regulators without a cited paper, each inhibits [this gene product]: CHRD [Cui2007, Wang]
42. AR (Androgen receptor) regulates transcription of [this gene product] [HTRIdb; PMID 20610535]
43. STAT3 (Signal transducer and activator of transcription 3) represses transcription of [this gene product] [ExTRI, GEREDB, NTNU.Curated; PMID 19390056]
44. hsa-miR-21 targets the mRNA of [this gene product] [miRTarBase, miRecords; PMID 18829576, 19578724, 22227207, 17991735]
45. hsa-miR-100 targets the mRNA of [this gene product] [miRTarBase; PMID 22684006, 34256859]
46. hsa-miR-17-5p targets the mRNA of [this gene product] [miR2Disease, miRTarBase; PMID 19390056, 24145352]
47. hsa-miR-100* targets the mRNA of [this gene product] [miRTarBase; PMID 31889906]
48. hsa-miR-1206 targets the mRNA of [this gene product] [miRTarBase; PMID 35570745]
49. hsa-miR-129 targets the mRNA of [this gene product] [miRecords; PMID 19487295]
50. hsa-miR-130a targets the mRNA of [this gene product] [miRTarBase; PMID 33283886]
51. hsa-miR-130b-3p targets the mRNA of [this gene product] [miRTarBase; PMID 33283886]
52. hsa-miR-135a targets the mRNA of [this gene product] [miRTarBase, ncRDeathDB; PMID 22139076]
53. hsa-miR-135a-3p targets the mRNA of [this gene product] [ncRDeathDB; PMID 22139076]
54. hsa-miR-135b-5p targets the mRNA of [this gene product] [miRTarBase; PMID 24802670]
55. hsa-miR-181c targets the mRNA of [this gene product] [miRTarBase; PMID 23352489]
56. hsa-miR-19a targets the mRNA of [this gene product] [miRTarBase; PMID 24145352]
57. hsa-miR-19b-3p targets the mRNA of [this gene product] [miRTarBase; PMID 24145352]
58. hsa-miR-200a-3p targets the mRNA of [this gene product] [miRTarBase; PMID 34903128]
59. hsa-miR-20;hsa-miR-20a targets the mRNA of [this gene product] [miRTarBase; PMID 19390056]
60. hsa-miR-302c-3p targets the mRNA of [this gene product] [miRTarBase; PMID 22988237]
61. hsa-miR-99a targets the mRNA of [this gene product] [miRTarBase; PMID 37354366]
62. Binding partners, no direction known: ACVRL1 [HINT, Wang; PMID 35504921]; [this gene product] [DIP, HINT, HPRD, MPPI; PMID 10712517, 31797984, 34400635]; SRC [HINT, InnateDB; PMID 16002577, 17576816]; TRIB3 [InnateDB, Lit-BM-17; PMID 17576816]

Intercellular roles and location: cell surface, extracellular, intracellular, ligand regulator, plasma membrane, plasma membrane transmembrane, receptor, transmembrane, transmembrane predicted
SignaLink pathways: TGF

Target: BMPR2
Identifier: Q13873
Protein name: Bone morphogenetic protein receptor type-2